Enzyme: SRC
Organism: Rattus norvegicus
Source: iPTMnet
Note: the organism is that of the substrates

Substrates (phosphorylation sites) (6):
- Prkcd (protein kinase C, delta): Y311 (UniProt); Y332 (UniProt); PMID 18550549
- Fgr (FGR proto-oncogene, Src family tyrosine kinase): Y511 (UniProt); PMID 7515063
- Cav2 (caveolin 2): Y19 (UniProt); Y27 (UniProt); PMID 19427337
- Trpv6 (transient receptor potential cation channel, subfamily V, member 6): Y201 (UniProt); Y202 (UniProt); PMID 17197020
- Prkci (protein kinase C, iota): Y265 (UniProt); PMID 11891849
- Ceacam1 (CEA cell adhesion molecule 1): Y488 (UniProt); Y513 (UniProt); PMID 15467833, 16054098
